Organism: Homo sapiens
Source: UniProt tissue, tissue

Members (3):
1. ASB2, DDR1, SNTG1

Category: Muscle cells